RNF34 (ring finger protein 34)
Signalling relations curated in SPIKE. Organism: Homo sapiens.

Interacts with: DNAJA3 (IP) [PMID 16713569]; IKBKG [PMID 14743216]